Mannans
Rattus norvegicus, Comparative Toxicogenomics Database, MeSH D008351

Effects on cell and tissue processes:
- Mannans inhibits the reaction [ACHE protein results in increased positive regulation of respiratory burst], in Macrophages, Peritoneal (PMID 7954662)
